Pathway figure: Cell junction formation and maturation under RhoGTPase control in epithelial cells
Paper: The multifarious regulation of the apical junctional complex. Alexandra D. Rusu, et al. Open Biol. 2020 Feb;10(2):190278. PMC7058937, F2
Automatic matches of the figure's words to Homo sapiens gene names (unchecked): RAC1, RHOA, AN, RHO, NUMB, ARF6, CDC42

Caption: Model of cell junction formation and maturation under RhoGTPase control in epithelial cells. (a) Initiation of AJ formation. Nectin is recruited at cell–cell adhesion sites. The interaction between nectin molecules drives Rac1 and Cdc42 activation, which in turn modulate IQGAP1. Further, nectin interacts with afadin, which indirectly interacts with vinculin. Consequently, cytoskeleton reorganization occurs driving recruitment of already formed cadherin–catenin complexes to the cell adhesion sites. The recruitment of the cadherin–catenin complexes is aided by afadin's direct interaction with α-catenin and indirect interaction with vinculin, α-actinin and p120-catenin, which increases cadherin adhesion by driving further interactions between cadherin extracellular domains on adjacent cells. (b) Adherens junction expansion and initiation of tight junction formation. Cadherin–cadherin interactions activate Rac1 signalling by recruiting Abl kinase and the RacGEF, TIAM1. Nectin interactions at the cell–cell interface activate Cdc42. In turn, Rac1 and Cdc42 activate WAVE and Arp2/3, promoting branched actin polymerization and lamellipodial formation, thereby promoting further cell–cell contact and cadherin clustering. Rac1 also promotes p190RhoGAP recruitment to cadherin clusters, which together with Abl and Arp2/3, ensure Rho signal silencing. While cadherin–catenin clusters start to form, ZO1 is recruited to the primordial junction through α-catenin and/or afadin. ZO1 then triggers TJ formation by recruiting JAMs. Tuba and MgcRacGAP are also recruited to junction formation sites and further promote Cdc42 activation. Later, nectin–cadherin clusters recruit Crumbs (CRB3) which triggers the rearrangement of protein complexes and cell polarization. (c) Adherens and tight junction maturation requires a switch from Rac1 to RhoA signalling. Par3 is recruited to nascent TJ sites where it inhibits TIAM1 and therefore Rac1 signalling. Additionally, α-catenin recruits the centralspindlin complex, which simultaneously activates RhoA and inactivates Rac1 by inhibiting p190RhoGAP localization at AJs. RhoA is also activated at TJs by p114RhoGEF and ARHGEF11 recruitment. Once activated, RhoA acts on formins and Myo-IIA (through moderate ROCK activation) promoting the formation of an actomyosin ring at the ZA. (d) Summary of pathways acting downstream of RhoGTPases Rac1, Cdc42 and RhoA, which regulate cell adhesion by modulating adherens and tight junction formation, maturation and stability. All three proteins regulate junction assembly and stability by modulating cytoskeleton dynamics and protein turnover. Depending on the circumstances (cell type, process regulated, timing, pathway on which they act) any of them can promote junction assembly and stabilization or junction disassembly. Asterisk marks processes that lead to loss of cell adhesion and increased cell spreading, migration, or invasion.
